A mathematical model (Saccharomyces cerevisiae)

273. valine transaminase: 3-methyl-2-oxobutanoate [intracellular] [intracellular] + L-glutamate [intracellular] [intracellular] <=> 2-oxoglutarate [intracellular] [intracellular] + L-valine [intracellular] [intracellular]
   modifiers: 2-oxoglutarate [intracellular] [intracellular], 3-methyl-2-oxobutanoate [intracellular] [intracellular], L-glutamate [intracellular] [intracellular], L-valine [intracellular] [intracellular]
   rate = intracellular * function_273(Keq_r_1073, Vmax_r_1073, intracellular, kmp_s_0185r_1073, kmp_s_0960r_1073, kms_s_0238r_1073, kms_s_0899r_1073, s_0185, s_0238, s_0899, s_0960)
   with Keq_r_1073 = 2.00364, Vmax_r_1073 = 1.1011, kmp_s_0185r_1073 = 0.549, kmp_s_0960r_1073 = 1, kms_s_0238r_1073 = 0.549, kms_s_0899r_1073 = 0.549
   GENE_ASSOCIATION:YJR148W or YHR208W
274. ammonia transport: ammonium [extracellular] [extracellular] <=> ammonium [intracellular] [intracellular]
   modifiers: ammonium [intracellular] [intracellular], ammonium [extracellular] [extracellular]
   rate = function_274(Keq_r_1157, Vmax_r_1157, kmp_s_0430r_1157, kms_s_0431_br_1157, s_0430, s_0431_b)
   with Keq_r_1157 = 1, Vmax_r_1157 = 0.964941, kmp_s_0430r_1157 = 0.549, kms_s_0431_br_1157 = 38
   GENE_ASSOCIATION:(YDR384C or YGR121C or YNL142W or YPR138C)
275. CO2 transport: carbon dioxide [intracellular] [intracellular] <=> carbon dioxide [extracellular] [extracellular]
   modifiers: carbon dioxide [intracellular] [intracellular], carbon dioxide [extracellular] [extracellular]
   rate = function_275(Keq_r_1194, Vmax_r_1194, kmp_s_0472_br_1194, kms_s_0470r_1194, s_0470, s_0472_b)
   with Keq_r_1194 = 1, Vmax_r_1194 = 2.37902, kmp_s_0472_br_1194 = 1e-05, kms_s_0470r_1194 = 1
   GENE_ASSOCIATION:
276. ethanol transport: ethanol [intracellular] [intracellular] <=> ethanol [extracellular] [extracellular]
   modifiers: ethanol [intracellular] [intracellular], ethanol [extracellular] [extracellular]
   rate = function_276(Keq_r_1247, Vmax_r_1247, kmp_s_0651_br_1247, kms_s_0650r_1247, s_0650, s_0651_b)
   with Keq_r_1247 = 1, Vmax_r_1247 = 4.81765, kmp_s_0651_br_1247 = 24.5, kms_s_0650r_1247 = 50
   GENE_ASSOCIATION:
277. glucose transport: D-glucose [extracellular] [extracellular] <=> D-glucose [intracellular] [intracellular]
   modifiers: D-glucose [intracellular] [intracellular], D-glucose [extracellular] [extracellular]
   rate = function_277(Keq_r_1293, Vmax_r_1293, kmp_s_0545r_1293, kms_s_0547_br_1293, s_0545, s_0547_b)
   with Keq_r_1293 = 1, Vmax_r_1293 = 2.36101, kmp_s_0545r_1293 = 0.0987587, kms_s_0547_br_1293 = 11.1
   GENE_ASSOCIATION:(YDL245C or YDR342C or YDR343C or YDR345C or YDR536W or YEL069C or YFL011W or YHR092C or YHR094C or YHR096C or YJL214W or YJL219W or YJR158W or YLR081W or YMR011W or YNR072W or YOL156W)
278. O2 transport: oxygen [extracellular] [extracellular] <=> oxygen [intracellular] [intracellular]
   modifiers: oxygen [intracellular] [intracellular], oxygen [extracellular] [extracellular]
   rate = function_278(Keq_r_1435, Vmax_r_1435, kmp_s_1160r_1435, kms_s_1162_br_1435, s_1160, s_1162_b)
   with Keq_r_1435 = 1, Vmax_r_1435 = 0.0232306, kmp_s_1160r_1435 = 0.549, kms_s_1162_br_1435 = 24.5
   GENE_ASSOCIATION:
279. phosphate transport: H+ [extracellular] [extracellular] + phosphate [extracellular] [extracellular] <=> H+ [intracellular] [intracellular] + phosphate [intracellular] [intracellular]
   modifiers: H+ [intracellular] [intracellular], H+ [extracellular] [extracellular], phosphate [intracellular] [intracellular], phosphate [extracellular] [extracellular]
   rate = function_279(Keq_r_1461, Vmax_r_1461, kmp_s_0763_br_1461, kmp_s_1207r_1461, kms_s_0766_br_1461, kms_s_1209_br_1461, s_0763_b, s_0766_b, s_1207, s_1209_b)
   with Keq_r_1461 = 1, Vmax_r_1461 = 0.0925906, kmp_s_0763_br_1461 = 0.549, kmp_s_1207r_1461 = 0.549, kms_s_0766_br_1461 = 0.1, kms_s_1209_br_1461 = 24.5
   GENE_ASSOCIATION:(YBR296C or YCR037C or YJL198W or YML123C or YNR013C)
280. succinate transport: H+ [intracellular] [intracellular] + succinate(2-) [intracellular] [intracellular] <=> H+ [extracellular] [extracellular] + succinate(2-) [extracellular] [extracellular]
   modifiers: H+ [intracellular] [intracellular], H+ [extracellular] [extracellular], succinate(2-) [intracellular] [intracellular], succinate(2-) [extracellular] [extracellular]
   rate = function_280(Keq_r_1503, Vmax_r_1503, kmp_s_0766_br_1503, kmp_s_1339_br_1503, kms_s_0763_br_1503, kms_s_1338r_1503, s_0763_b, s_0766_b, s_1338, s_1339_b)
   with Keq_r_1503 = 1, Vmax_r_1503 = 0.840147, kmp_s_0766_br_1503 = 0.1, kmp_s_1339_br_1503 = 1, kms_s_0763_br_1503 = 0.549, kms_s_1338r_1503 = 0.549
   GENE_ASSOCIATION:
281. sulfate uniport: sulphate [extracellular] [extracellular] <=> sulphate [intracellular] [intracellular]
   modifiers: sulphate [intracellular] [intracellular], sulphate [extracellular] [extracellular]
   rate = function_281(Keq_r_1507, Vmax_r_1507, kmp_s_1347r_1507, kms_s_1348_br_1507, s_1347, s_1348_b)
   with Keq_r_1507 = 1, Vmax_r_1507 = 0.0190579, kmp_s_1347r_1507 = 0.549, kms_s_1348_br_1507 = 42.2
   GENE_ASSOCIATION:(YBR294W or YLR092W)
282. isa acyl-CoA: succinyl-CoA [intracellular] [intracellular] => acyl-CoA [intracellular] [intracellular]
   modifiers: acyl-CoA [intracellular] [intracellular], succinyl-CoA [intracellular] [intracellular]
   rate = intracellular * function_282(Keq_r_1672, Vmax_r_1672, intracellular, kmp_s_0386r_1672, kms_s_1342r_1672, s_0386, s_1342)
   with Keq_r_1672 = 1.1, Vmax_r_1672 = 0.026268, kmp_s_0386r_1672 = 0.549, kms_s_1342r_1672 = 0.549
   GENE_ASSOCIATION:
283. biomass production: 1.1358 (1->3)-beta-D-glucan [intracellular] [intracellular] + 0.023371 alpha,alpha-trehalose [intracellular] [intracellular] + 0.051 AMP [intracellular] [intracellular] + 59.276 ATP [intracellular] [intracellular] + 0.05 CMP [intracellular] [intracellular] + 0.003587 dAMP [intracellular] [intracellular] + 0.002432 dCMP [intracellular] [intracellular] + 0.002432 dGMP [intracellular] [intracellular] + 0.003587 dTMP [intracellular] [intracellular] + 0.32518 glycine [intracellular] [intracellular] + 0.51852 glycogen [intracellular] [intracellular] + 0.051 GMP [intracellular] [intracellular] + 0.35734 L-alanine [intracellular] [intracellular] + 0.13579 L-arginine [intracellular] [intracellular] + 0.17152 L-asparagine [intracellular] [intracellular] + 0.17152 L-aspartate [intracellular] [intracellular] + 0.04288 L-cysteine [intracellular] [intracellular] + 0.268 L-glutamate [intracellular] [intracellular] + 0.268 L-glutamine [intracellular] [intracellular] + 0.075041 L-histidine [intracellular] [intracellular] + 0.17152 L-isoleucine [intracellular] [intracellular] + 0.25014 L-leucine [intracellular] [intracellular] + 0.23942 L-lysine [intracellular] [intracellular] + 0.050027 L-methionine [intracellular] [intracellular] + 0.11435 L-phenylalanine [intracellular] [intracellular] + 0.12864 L-proline [intracellular] [intracellular] + 0.25371 L-serine [intracellular] [intracellular] + 0.19653 L-threonine [intracellular] [intracellular] + 0.028 L-tryptophan [intracellular] [intracellular] + 0.096481 L-tyrosine [intracellular] [intracellular] + 0.25728 L-valine [intracellular] [intracellular] + lipid [intracellular] [intracellular] + 0.82099 mannan [intracellular] [intracellular] + 0.02 sulphate [intracellular] [intracellular] + 0.067 UMP [intracellular] [intracellular] + 0.0009 riboflavin [intracellular] [intracellular] => 59.276 ADP [intracellular] [intracellular] + biomass [intracellular] [intracellular] + 59.305 phosphate [intracellular] [intracellular]
   modifiers: D-glucose [extracellular] [extracellular], (1->3)-beta-D-glucan [intracellular] [intracellular], alpha,alpha-trehalose [intracellular] [intracellular], AMP [intracellular] [intracellular], ATP [intracellular] [intracellular], CMP [intracellular] [intracellular], dAMP [intracellular] [intracellular], dCMP [intracellular] [intracellular], dGMP [intracellular] [intracellular], dTMP [intracellular] [intracellular], glycine [intracellular] [intracellular], glycogen [intracellular] [intracellular], GMP [intracellular] [intracellular], L-alanine [intracellular] [intracellular], L-arginine [intracellular] [intracellular], L-asparagine [intracellular] [intracellular], L-aspartate [intracellular] [intracellular], L-cysteine [intracellular] [intracellular], L-glutamate [intracellular] [intracellular], L-glutamine [intracellular] [intracellular], L-histidine [intracellular] [intracellular], L-isoleucine [intracellular] [intracellular], L-leucine [intracellular] [intracellular], L-lysine [intracellular] [intracellular], L-methionine [intracellular] [intracellular], L-phenylalanine [intracellular] [intracellular], L-proline [intracellular] [intracellular], L-serine [intracellular] [intracellular], L-threonine [intracellular] [intracellular], L-tryptophan [intracellular] [intracellular], L-tyrosine [intracellular] [intracellular], L-valine [intracellular] [intracellular], lipid [intracellular] [intracellular], mannan [intracellular] [intracellular], riboflavin [intracellular] [intracellular], sulphate [intracellular] [intracellular], UMP [intracellular] [intracellular]
   rate = intracellular * function_283(V_o, a_s_0001r_1812, a_s_0416r_1812, a_s_0434r_1812, a_s_0446r_1812, a_s_0511r_1812, a_s_0564r_1812, a_s_0569r_1812, a_s_0593r_1812, a_s_0619r_1812, a_s_0740r_1812, a_s_0743r_1812, a_s_0752r_1812, a_s_0863r_1812, a_s_0873r_1812, a_s_0877r_1812, a_s_0881r_1812, a_s_0889r_1812, a_s_0899r_1812, a_s_0907r_1812, a_s_0911r_1812, a_s_0920r_1812, a_s_0925r_1812, a_s_0929r_1812, a_s_0933r_1812, a_s_0936r_1812, a_s_0939r_1812, a_s_0943r_1812, a_s_0949r_1812, a_s_0952r_1812, a_s_0955r_1812, a_s_0960r_1812, a_s_1000r_1812, a_s_1011r_1812, a_s_1283r_1812, a_s_1347r_1812, a_s_1417r_1812, intracellular, s_0001, s_0001_or_1812, s_0416, s_0416_or_1812, s_0434, s_0434_or_1812, s_0446, s_0446_or_1812, s_0511, s_0511_or_1812, s_0564, s_0564_or_1812, s_0569, s_0569_or_1812, s_0593, s_0593_or_1812, s_0619, s_0619_or_1812, s_0740, s_0740_or_1812, s_0743, s_0743_or_1812, s_0752, s_0752_or_1812, s_0863, s_0863_or_1812, s_0873, s_0873_or_1812, s_0877, s_0877_or_1812, s_0881, s_0881_or_1812, s_0889, s_0889_or_1812, s_0899, s_0899_or_1812, s_0907, s_0907_or_1812, s_0911, s_0911_or_1812, s_0920, s_0920_or_1812, s_0925, s_0925_or_1812, s_0929, s_0929_or_1812, s_0933, s_0933_or_1812, s_0936, s_0936_or_1812, s_0939, s_0939_or_1812, s_0943, s_0943_or_1812, s_0949, s_0949_or_1812, s_0952, s_0952_or_1812, s_0955, s_0955_or_1812, s_0960, s_0960_or_1812, s_1000, s_1000_or_1812, s_1011, s_1011_or_1812, s_1283, s_1283_or_1812, s_1347, s_1347_or_1812, s_1417, s_1417_or_1812, zero_flux)
   with V_o = 0.0555, a_s_0001r_1812 = 1.1358, a_s_0416r_1812 = 0.023371, a_s_0434r_1812 = 0.051, a_s_0446r_1812 = 59.276, a_s_0511r_1812 = 0.05, a_s_0564r_1812 = 0.003587, a_s_0569r_1812 = 0.002432, a_s_0593r_1812 = 0.002432, a_s_0619r_1812 = 0.003587, a_s_0740r_1812 = 0.32518, a_s_0743r_1812 = 0.51852, a_s_0752r_1812 = 0.051, a_s_0863r_1812 = 0.35734, a_s_0873r_1812 = 0.13579, a_s_0877r_1812 = 0.17152, a_s_0881r_1812 = 0.17152, a_s_0889r_1812 = 0.04288, a_s_0899r_1812 = 0.268, a_s_0907r_1812 = 0.268, a_s_0911r_1812 = 0.075041, a_s_0920r_1812 = 0.17152, a_s_0925r_1812 = 0.25014, a_s_0929r_1812 = 0.23942, a_s_0933r_1812 = 0.050027, a_s_0936r_1812 = 0.11435, a_s_0939r_1812 = 0.12864, a_s_0943r_1812 = 0.25371, a_s_0949r_1812 = 0.19653, a_s_0952r_1812 = 0.028, a_s_0955r_1812 = 0.096481, a_s_0960r_1812 = 0.25728, a_s_1000r_1812 = 1, a_s_1011r_1812 = 0.82099, a_s_1283r_1812 = 0.0009, a_s_1347r_1812 = 0.02, a_s_1417r_1812 = 0.067, s_0001_or_1812 = 0.549, s_0416_or_1812 = 0.549, s_0434_or_1812 = 1.25956, s_0446_or_1812 = 1.09208, s_0511_or_1812 = 0.549, s_0564_or_1812 = 0.549, s_0569_or_1812 = 0.549, s_0593_or_1812 = 0.549, s_0619_or_1812 = 0.549, s_0740_or_1812 = 0.549, s_0743_or_1812 = 0.549, s_0752_or_1812 = 0.549, s_0863_or_1812 = 0.549, s_0873_or_1812 = 0.549, s_0877_or_1812 = 0.549, s_0881_or_1812 = 0.549, s_0889_or_1812 = 0.549, s_0899_or_1812 = 0.549, s_0907_or_1812 = 0.549, s_0911_or_1812 = 0.549, s_0920_or_1812 = 0.549, s_0925_or_1812 = 0.549, s_0929_or_1812 = 0.549, s_0933_or_1812 = 0.549, s_0936_or_1812 = 0.549, s_0939_or_1812 = 0.549, s_0943_or_1812 = 0.549, s_0949_or_1812 = 1, s_0952_or_1812 = 1, s_0955_or_1812 = 0.549, s_0960_or_1812 = 1, s_1000_or_1812 = 0.549, s_1011_or_1812 = 0.549, s_1283_or_1812 = 0.549, s_1347_or_1812 = 0.549, s_1417_or_1812 = 0.549, zero_flux = 0
   GENE_ASSOCIATION:
284. growth: biomass [intracellular] [intracellular] => biomass [extracellular] [extracellular]
   modifiers: D-glucose [extracellular] [extracellular], biomass [intracellular] [intracellular]
   rate = function_284(V_o, a_s_0463r_1814, s_0463, s_0463_or_1814, zero_flux)
   with V_o = 0.0555, a_s_0463r_1814 = 1, s_0463_or_1814 = 0.549, zero_flux = 0
   GENE_ASSOCIATION:
285. lipid production: 0.001531 1-phosphatidyl-1D-myo-inositol [intracellular] [intracellular] + 5.6e-05 14-demethyllanosterol [intracellular] [intracellular] + 9.6e-05 episterol [intracellular] [intracellular] + 0.000125 ergosta-5,7,22,24(28)-tetraen-3beta-ol [intracellular] [intracellular] + 0.005603 ergosterol [intracellular] [intracellular] + 0.000812 ergosterol ester [intracellular] [intracellular] + 0.000206 fatty acid [intracellular] [intracellular] + 0.000114 fecosterol [intracellular] [intracellular] + 0.000417 inositol phosphomannosylinositol phosphoceramide [intracellular] [intracellular] + 3.2e-05 lanosterol [intracellular] [intracellular] + 0.000373 phosphatidyl-L-serine [intracellular] [intracellular] + 0.002884 phosphatidylcholine [intracellular] [intracellular] + 0.000697 phosphatidylethanolamine [intracellular] [intracellular] + 0.000781 triglyceride [intracellular] [intracellular] + 1.5e-05 zymosterol [intracellular] [intracellular] => lipid [intracellular] [intracellular]
   modifiers: D-glucose [extracellular] [extracellular], 1-phosphatidyl-1D-myo-inositol [intracellular] [intracellular], 14-demethyllanosterol [intracellular] [intracellular], episterol [intracellular] [intracellular], ergosta-5,7,22,24(28)-tetraen-3beta-ol [intracellular] [intracellular], ergosterol [intracellular] [intracellular], ergosterol ester [intracellular] [intracellular], fatty acid [intracellular] [intracellular], fecosterol [intracellular] [intracellular], inositol phosphomannosylinositol phosphoceramide [intracellular] [intracellular], lanosterol [intracellular] [intracellular], phosphatidyl-L-serine [intracellular] [intracellular], phosphatidylcholine [intracellular] [intracellular], phosphatidylethanolamine [intracellular] [intracellular], triglyceride [intracellular] [intracellular], zymosterol [intracellular] [intracellular]
   rate = intracellular * function_285(V_o, a_s_0090r_1816, a_s_0124r_1816, a_s_0627r_1816, a_s_0632r_1816, a_s_0635r_1816, a_s_0641r_1816, a_s_0663r_1816, a_s_0669r_1816, a_s_0824r_1816, a_s_0963r_1816, a_s_1219r_1816, a_s_1228r_1816, a_s_1233r_1816, a_s_1399r_1816, a_s_1447r_1816, intracellular, s_0090, s_0090_or_1816, s_0124, s_0124_or_1816, s_0627, s_0627_or_1816, s_0632, s_0632_or_1816, s_0635, s_0635_or_1816, s_0641, s_0641_or_1816, s_0663, s_0663_or_1816, s_0669, s_0669_or_1816, s_0824, s_0824_or_1816, s_0963, s_0963_or_1816, s_1219, s_1219_or_1816, s_1228, s_1228_or_1816, s_1233, s_1233_or_1816, s_1399, s_1399_or_1816, s_1447, s_1447_or_1816, zero_flux)
   with V_o = 0.0555, a_s_0090r_1816 = 0.001531, a_s_0124r_1816 = 5.6e-05, a_s_0627r_1816 = 9.6e-05, a_s_0632r_1816 = 0.000125, a_s_0635r_1816 = 0.005603, a_s_0641r_1816 = 0.000812, a_s_0663r_1816 = 0.000206, a_s_0669r_1816 = 0.000114, a_s_0824r_1816 = 0.000417, a_s_0963r_1816 = 3.2e-05, a_s_1219r_1816 = 0.000373, a_s_1228r_1816 = 0.002884, a_s_1233r_1816 = 0.000697, a_s_1399r_1816 = 0.000781, a_s_1447r_1816 = 1.5e-05, s_0090_or_1816 = 0.549, s_0124_or_1816 = 0.549, s_0627_or_1816 = 0.549, s_0632_or_1816 = 0.549, s_0635_or_1816 = 0.549, s_0641_or_1816 = 0.549, s_0663_or_1816 = 0.549, s_0669_or_1816 = 0.549, s_0824_or_1816 = 0.549, s_0963_or_1816 = 0.549, s_1219_or_1816 = 0.549, s_1228_or_1816 = 0.549, s_1233_or_1816 = 0.549, s_1399_or_1816 = 0.549, s_1447_or_1816 = 0.549, zero_flux = 0
   GENE_ASSOCIATION:

Functions
- MAX(a, b) = {a if a >= b; otherwise b}
- function_33(Keq_r_0130, Vmax_r_0130, intracellular, kmp_s_0400r_0130, kmp_s_1070r_0130, kms_s_0446r_0130, kms_s_1071r_0130, s_0400, s_0446, s_1070, s_1071) = Vmax_r_0130 * (1 / kms_s_0446r_0130)^1 * (1 / kms_s_1071r_0130)^1 * (s_0446^1 * s_1071^1 - s_0400^1 * s_1070^1 / Keq_r_0130) / ((1 + s_0446 / kms_s_0446r_0130) * (1 + s_1071 / kms_s_1071r_0130) + (1 + s_0400 / kmp_s_0400r_0130) * (1 + s_1070 / kmp_s_1070r_0130) - 1) / intracellular
- function_34(Keq_r_0133, Vmax_r_0133, intracellular, kmp_s_0185r_0133, kmp_s_1051r_0133, kms_s_0149r_0133, kms_s_0899r_0133, s_0149, s_0185, s_0899, s_1051) = Vmax_r_0133 * (1 / kms_s_0149r_0133)^1 * (1 / kms_s_0899r_0133)^1 * (s_0149^1 * s_0899^1 - s_0185^1 * s_1051^1 / Keq_r_0133) / ((1 + s_0149 / kms_s_0149r_0133) * (1 + s_0899 / kms_s_0899r_0133) + (1 + s_0185 / kmp_s_0185r_0133) * (1 + s_1051 / kmp_s_1051r_0133) - 1) / intracellular
- function_35(Keq_r_0157, Vmax_r_0157, intracellular, kmp_s_0400r_0157, kmp_s_0434r_0157, kmp_s_0763_br_0157, kms_s_0393r_0157, kms_s_0446r_0157, s_0393, s_0400, s_0434, s_0446, s_0763_b) = Vmax_r_0157 * (1 / kms_s_0393r_0157)^1 * (1 / kms_s_0446r_0157)^1 * (s_0393^1 * s_0446^1 - s_0400^1 * s_0434^1 * s_0763_b^1 / Keq_r_0157) / ((1 + s_0393 / kms_s_0393r_0157) * (1 + s_0446 / kms_s_0446r_0157) + (1 + s_0400 / kmp_s_0400r_0157) * (1 + s_0434 / kmp_s_0434r_0157) * (1 + s_0763_b / kmp_s_0763_br_0157) - 1) / intracellular
- function_52(Keq_r_0232, Vmax_r_0232, intracellular, kmp_s_0763_br_0232, kmp_s_1073r_0232, kmp_s_1207r_0232, kms_s_0469r_0232, kms_s_0881r_0232, s_0469, s_0763_b, s_0881, s_1073, s_1207) = Vmax_r_0232 * (1 / kms_s_0469r_0232)^1 * (1 / kms_s_0881r_0232)^1 * (s_0469^1 * s_0881^1 - s_0763_b^1 * s_1073^1 * s_1207^1 / Keq_r_0232) / ((1 + s_0469 / kms_s_0469r_0232) * (1 + s_0881 / kms_s_0881r_0232) + (1 + s_0763_b / kmp_s_0763_br_0232) * (1 + s_1073 / kmp_s_1073r_0232) * (1 + s_1207 / kmp_s_1207r_0232) - 1) / intracellular
- function_112(Keq_r_0430, Vmax_r_0430, intracellular, kmp_s_0470r_0430, kmp_s_0514r_0430, kmp_s_1091r_0430, kmp_s_1140r_0430, kmp_s_1434_br_0430, kms_s_0380r_0430, kms_s_0763_br_0430, kms_s_1005r_0430, kms_s_1096r_0430, s_0380, s_0470, s_0514, s_0763_b, s_1005, s_1091, s_1096, s_1140, s_1434_b) = Vmax_r_0430 * (1 / kms_s_0380r_0430)^1 * (1 / kms_s_0763_br_0430)^9 * (1 / kms_s_1005r_0430)^3 * (1 / kms_s_1096r_0430)^6 * (s_0380^1 * s_0763_b^9 * s_1005^3 * s_1096^6 - s_0470^3 * s_0514^3 * s_1091^6 * s_1140^1 * s_1434_b^3 / Keq_r_0430) / ((1 + s_0380 / kms_s_0380r_0430) * (1 + s_0763_b / kms_s_0763_br_0430) * (1 + s_1005 / kms_s_1005r_0430) * (1 + s_1096 / kms_s_1096r_0430) + (1 + s_0470 / kmp_s_0470r_0430) * (1 + s_0514 / kmp_s_0514r_0430) * (1 + s_1091 / kmp_s_1091r_0430) * (1 + s_1140 / kmp_s_1140r_0430) * (1 + s_1434_b / kmp_s_1434_br_0430) - 1) / intracellular
- function_113(Keq_r_0437, Vmax_r_0437, intracellular, kmp_s_0434r_0437, kmp_s_0605r_0437, kmp_s_1355r_0437, kms_s_0446r_0437, kms_s_0514r_0437, kms_s_0987r_0437, s_0434, s_0446, s_0514, s_0605, s_0987, s_1355) = Vmax_r_0437 * (1 / kms_s_0446r_0437)^1 * (1 / kms_s_0514r_0437)^1 * (1 / kms_s_0987r_0437)^1 * (s_0446^1 * s_0514^1 * s_0987^1 - s_0434^1 * s_0605^1 * s_1355^1 / Keq_r_0437) / ((1 + s_0446 / kms_s_0446r_0437) * (1 + s_0514 / kms_s_0514r_0437) * (1 + s_0987 / kms_s_0987r_0437) + (1 + s_0434 / kmp_s_0434r_0437) * (1 + s_0605 / kmp_s_0605r_0437) * (1 + s_1355 / kmp_s_1355r_0437) - 1) / intracellular
- function_114(Keq_r_0439, Vmax_r_0439, intracellular, kmp_s_0446r_0439, kmp_s_0514r_0439, kmp_s_1329r_0439, kms_s_0434r_0439, kms_s_0605r_0439, kms_s_1334r_0439, s_0434, s_0446, s_0514, s_0605, s_1329, s_1334) = Vmax_r_0439 * (1 / kms_s_0434r_0439)^1 * (1 / kms_s_0605r_0439)^1 * (1 / kms_s_1334r_0439)^1 * (s_0434^1 * s_0605^1 * s_1334^1 - s_0446^1 * s_0514^1 * s_1329^1 / Keq_r_0439) / ((1 + s_0434 / kms_s_0434r_0439) * (1 + s_0605 / kms_s_0605r_0439) * (1 + s_1334 / kms_s_1334r_0439) + (1 + s_0446 / kmp_s_0446r_0439) * (1 + s_0514 / kmp_s_0514r_0439) * (1 + s_1329 / kmp_s_1329r_0439) - 1) / intracellular
- function_115(Keq_r_0442, Vmax_r_0442, intracellular, kmp_s_0446r_0442, kmp_s_0514r_0442, kmp_s_1132r_0442, kms_s_0434r_0442, kms_s_0605r_0442, kms_s_1140r_0442, s_0434, s_0446, s_0514, s_0605, s_1132, s_1140) = Vmax_r_0442 * (1 / kms_s_0434r_0442)^1 * (1 / kms_s_0605r_0442)^1 * (1 / kms_s_1140r_0442)^1 * (s_0434^1 * s_0605^1 * s_1140^1 - s_0446^1 * s_0514^1 * s_1132^1 / Keq_r_0442) / ((1 + s_0434 / kms_s_0434r_0442) * (1 + s_0605 / kms_s_0605r_0442) * (1 + s_1140 / kms_s_1140r_0442) + (1 + s_0446 / kmp_s_0446r_0442) * (1 + s_0514 / kmp_s_0514r_0442) * (1 + s_1132 / kmp_s_1132r_0442) - 1) / intracellular
- function_116(Keq_r_0464, Vmax_r_0464, intracellular, kmp_s_0470r_0464, kmp_s_0514r_0464, kmp_s_0977r_0464, kmp_s_1091r_0464, kmp_s_1434_br_0464, kms_s_0582r_0464, kms_s_0763_br_0464, kms_s_1005r_0464, kms_s_1096r_0464, s_0470, s_0514, s_0582, s_0763_b, s_0977, s_1005, s_1091, s_1096, s_1434_b) = Vmax_r_0464 * (1 / kms_s_0582r_0464)^1 * (1 / kms_s_0763_br_0464)^3 * (1 / kms_s_1005r_0464)^1 * (1 / kms_s_1096r_0464)^2 * (s_0582^1 * s_0763_b^3 * s_1005^1 * s_1096^2 - s_0470^1 * s_0514^1 * s_0977^1 * s_1091^2 * s_1434_b^1 / Keq_r_0464) / ((1 + s_0582 / kms_s_0582r_0464) * (1 + s_0763_b / kms_s_0763_br_0464) * (1 + s_1005 / kms_s_1005r_0464) * (1 + s_1096 / kms_s_1096r_0464) + (1 + s_0470 / kmp_s_0470r_0464) * (1 + s_0514 / kmp_s_0514r_0464) * (1 + s_0977 / kmp_s_0977r_0464) * (1 + s_1091 / kmp_s_1091r_0464) * (1 + s_1434_b / kmp_s_1434_br_0464) - 1) / intracellular
- function_77(Keq_r_0304, Vmax_r_0304, intracellular, kmp_s_1258r_0304, kms_s_0500r_0304, s_0500, s_1258) = Vmax_r_0304 * (1 / kms_s_0500r_0304)^1 * (s_0500^1 - s_1258^1 / Keq_r_0304) / (1 + s_0500 / kms_s_0500r_0304 + 1 + s_1258 / kmp_s_1258r_0304 - 1) / intracellular
- function_78(Keq_r_0306, Vmax_r_0306, intracellular, kmp_s_0500r_0306, kmp_s_1207r_0306, kms_s_0330r_0306, s_0330, s_0500, s_1207) = Vmax_r_0306 * (1 / kms_s_0330r_0306)^1 * (s_0330^1 - s_0500^1 * s_1207^1 / Keq_r_0306) / (1 + s_0330 / kms_s_0330r_0306 + (1 + s_0500 / kmp_s_0500r_0306) * (1 + s_1207 / kmp_s_1207r_0306) - 1) / intracellular
- function_79(Keq_r_0307, Vmax_r_0307, intracellular, kmp_s_0847r_0307, kms_s_0501r_0307, kms_s_1434_br_0307, s_0501, s_0847, s_1434_b) = Vmax_r_0307 * (1 / kms_s_0501r_0307)^1 * (1 / kms_s_1434_br_0307)^1 * (s_0501^1 * s_1434_b^1 - s_0847^1 / Keq_r_0307) / ((1 + s_0501 / kms_s_0501r_0307) * (1 + s_1434_b / kms_s_1434_br_0307) + 1 + s_0847 / kmp_s_0847r_0307 - 1) / intracellular
- function_80(Keq_r_0328, Vmax_r_0328, intracellular, kmp_s_0507r_0328, kmp_s_0514r_0328, kmp_s_0763_br_0328, kms_s_0380r_0328, kms_s_1156r_0328, kms_s_1434_br_0328, s_0380, s_0507, s_0514, s_0763_b, s_1156, s_1434_b) = Vmax_r_0328 * (1 / kms_s_0380r_0328)^1 * (1 / kms_s_1156r_0328)^1 * (1 / kms_s_1434_br_0328)^1 * (s_0380^1 * s_1156^1 * s_1434_b^1 - s_0507^1 * s_0514^1 * s_0763_b^1 / Keq_r_0328) / ((1 + s_0380 / kms_s_0380r_0328) * (1 + s_1156 / kms_s_1156r_0328) * (1 + s_1434_b / kms_s_1434_br_0328) + (1 + s_0507 / kmp_s_0507r_0328) * (1 + s_0514 / kmp_s_0514r_0328) * (1 + s_0763_b / kmp_s_0763_br_0328) - 1) / intracellular
- function_81(Keq_r_0330, Vmax_r_0330, intracellular, kmp_s_0501r_0330, kmp_s_1434_br_0330, kms_s_0507r_0330, s_0501, s_0507, s_1434_b) = Vmax_r_0330 * (1 / kms_s_0507r_0330)^1 * (s_0507^1 - s_0501^1 * s_1434_b^1 / Keq_r_0330) / (1 + s_0507 / kms_s_0507r_0330 + (1 + s_0501 / kmp_s_0501r_0330) * (1 + s_1434_b / kmp_s_1434_br_0330) - 1) / intracellular
- function_82(Keq_r_0336, Vmax_r_0336, intracellular, kmp_s_0400r_0336, kmp_s_0521r_0336, kmp_s_0763_br_0336, kmp_s_1207r_0336, kms_s_0430r_0336, kms_s_0446r_0336, kms_s_1430r_0336, s_0400, s_0430, s_0446, s_0521, s_0763_b, s_1207, s_1430) = Vmax_r_0336 * (1 / kms_s_0430r_0336)^1 * (1 / kms_s_0446r_0336)^1 * (1 / kms_s_1430r_0336)^1 * (s_0430^1 * s_0446^1 * s_1430^1 - s_0400^1 * s_0521^1 * s_0763_b^2 * s_1207^1 / Keq_r_0336) / ((1 + s_0430 / kms_s_0430r_0336) * (1 + s_0446 / kms_s_0446r_0336) * (1 + s_1430 / kms_s_1430r_0336) + (1 + s_0400 / kmp_s_0400r_0336) * (1 + s_0521 / kmp_s_0521r_0336) * (1 + s_0763_b / kmp_s_0763_br_0336) * (1 + s_1207 / kmp_s_1207r_0336) - 1) / intracellular
- function_83(Keq_r_0338, Vmax_r_0338, intracellular, kmp_s_0888r_0338, kmp_s_1434_br_0338, kms_s_0917r_0338, kms_s_0943r_0338, s_0888, s_0917, s_0943, s_1434_b) = Vmax_r_0338 * (1 / kms_s_0917r_0338)^1 * (1 / kms_s_0943r_0338)^1 * (s_0917^1 * s_0943^1 - s_0888^1 * s_1434_b^1 / Keq_r_0338) / ((1 + s_0917 / kms_s_0917r_0338) * (1 + s_0943 / kms_s_0943r_0338) + (1 + s_0888 / kmp_s_0888r_0338) * (1 + s_1434_b / kmp_s_1434_br_0338) - 1) / intracellular
- function_84(Keq_r_0339, Vmax_r_0339, intracellular, kmp_s_0183r_0339, kmp_s_0430r_0339, kmp_s_0889r_0339, kms_s_0888r_0339, kms_s_1434_br_0339, s_0183, s_0430, s_0888, s_0889, s_1434_b) = Vmax_r_0339 * (1 / kms_s_0888r_0339)^1 * (1 / kms_s_1434_br_0339)^1 * (s_0888^1 * s_1434_b^1 - s_0183^1 * s_0430^1 * s_0889^1 / Keq_r_0339) / ((1 + s_0888 / kms_s_0888r_0339) * (1 + s_1434_b / kms_s_1434_br_0339) + (1 + s_0183 / kmp_s_0183r_0339) * (1 + s_0430 / kmp_s_0430r_0339) * (1 + s_0889 / kmp_s_0889r_0339) - 1) / intracellular
- function_85(Keq_r_0340, Vmax_r_0340, intracellular, kmp_s_0369r_0340, kmp_s_0763_br_0340, kmp_s_0888r_0340, kms_s_0889r_0340, kms_s_1117r_0340, s_0369, s_0763_b, s_0888, s_0889, s_1117) = Vmax_r_0340 * (1 / kms_s_0889r_0340)^1 * (1 / kms_s_1117r_0340)^1 * (s_0889^1 * s_1117^1 - s_0369^1 * s_0763_b^1 * s_0888^1 / Keq_r_0340) / ((1 + s_0889 / kms_s_0889r_0340) * (1 + s_1117 / kms_s_1117r_0340) + (1 + s_0369 / kmp_s_0369r_0340) * (1 + s_0763_b / kmp_s_0763_br_0340) * (1 + s_0888 / kmp_s_0888r_0340) - 1) / intracellular
- function_86(Keq_r_0345, Vmax_r_0345, intracellular, kmp_s_0446r_0345, kmp_s_0511r_0345, kms_s_0400r_0345, kms_s_0481r_0345, s_0400, s_0446, s_0481, s_0511) = Vmax_r_0345 * (1 / kms_s_0400r_0345)^1 * (1 / kms_s_0481r_0345)^1 * (s_0400^1 * s_0481^1 - s_0446^1 * s_0511^1 / Keq_r_0345) / ((1 + s_0400 / kms_s_0400r_0345) * (1 + s_0481 / kms_s_0481r_0345) + (1 + s_0446 / kmp_s_0446r_0345) * (1 + s_0511 / kmp_s_0511r_0345) - 1) / intracellular
- function_87(Keq_r_0347, Vmax_r_0347, intracellular, kmp_s_0268r_0347, kmp_s_0689r_0347, kmp_s_1082r_0347, kmp_s_1434_br_0347, kms_s_0763_br_0347, kms_s_0963r_0347, kms_s_1087r_0347, kms_s_1160r_0347, s_0268, s_0689, s_0763_b, s_0963, s_1082, s_1087, s_1160, s_1434_b) = Vmax_r_0347 * (1 / kms_s_0763_br_0347)^2 * (1 / kms_s_0963r_0347)^1 * (1 / kms_s_1087r_0347)^3 * (1 / kms_s_1160r_0347)^3 * (s_0763_b^2 * s_0963^1 * s_1087^3 * s_1160^3 - s_0268^1 * s_0689^1 * s_1082^3 * s_1434_b^4 / Keq_r_0347) / ((1 + s_0763_b / kms_s_0763_br_0347) * (1 + s_0963 / kms_s_0963r_0347) * (1 + s_1087 / kms_s_1087r_0347) * (1 + s_1160 / kms_s_1160r_0347) + (1 + s_0268 / kmp_s_0268r_0347) * (1 + s_0689 / kmp_s_0689r_0347) * (1 + s_1082 / kmp_s_1082r_0347) * (1 + s_1434_b / kmp_s_1434_br_0347) - 1) / intracellular
- function_88(Keq_r_0351, Vmax_r_0351, intracellular, kmp_s_0530r_0351, kmp_s_1082r_0351, kms_s_0529r_0351, kms_s_0763_br_0351, kms_s_1087r_0351, s_0529, s_0530, s_0763_b, s_1082, s_1087) = Vmax_r_0351 * (1 / kms_s_0529r_0351)^1 * (1 / kms_s_0763_br_0351)^1 * (1 / kms_s_1087r_0351)^1 * (s_0529^1 * s_0763_b^1 * s_1087^1 - s_0530^1 * s_1082^1 / Keq_r_0351) / ((1 + s_0529 / kms_s_0529r_0351) * (1 + s_0763_b / kms_s_0763_br_0351) * (1 + s_1087 / kms_s_1087r_0351) + (1 + s_0530 / kmp_s_0530r_0351) * (1 + s_1082 / kmp_s_1082r_0351) - 1) / intracellular
- function_89(Keq_r_0352, Vmax_r_0352, intracellular, kmp_s_0529r_0352, kmp_s_0763_br_0352, kmp_s_1096r_0352, kms_s_0530r_0352, kms_s_1091r_0352, s_0529, s_0530, s_0763_b, s_1091, s_1096) = Vmax_r_0352 * (1 / kms_s_0530r_0352)^1 * (1 / kms_s_1091r_0352)^1 * (s_0530^1 * s_1091^1 - s_0529^1 * s_0763_b^1 * s_1096^1 / Keq_r_0352) / ((1 + s_0530 / kms_s_0530r_0352) * (1 + s_1091 / kms_s_1091r_0352) + (1 + s_0529 / kmp_s_0529r_0352) * (1 + s_0763_b / kmp_s_0763_br_0352) * (1 + s_1096 / kmp_s_1096r_0352) - 1) / intracellular

This is Stanford2013 - Kinetic model of yeast metabolic network (standard) (BioModels BIOMD0000000496).

Organism: Saccharomyces cerevisiae
Publication: PMID 24324546
Annotated as: GO:0008152, GO:1901576

Stanford2013 - Kinetic model of yeast metabolic network (standard)
Large-scale model construction based on a logical layering of data such as reaction fluxes, metabolite concentrations, and kinetic constants.
This model is described in the article:
Systematic construction of kinetic models from genome-scale metabolic networks.
Stanford NJ, Lubitz T, Smallbone K, Klipp E, Mendes P, Liebermeister W.
PLoS ONE 2013; 8(11): e79195
Abstract:
The quantitative effects of environmental and genetic perturbations on metabolism can be studied in silico using kinetic models. We present a strategy for large-scale model construction based on a logical layering of data such as reaction fluxes, metabolite concentrations, and kinetic constants. The resulting models contain realistic standard rate laws and plausible parameters, adhere to the laws of thermodynamics, and reproduce a predefined steady state. These features have not been simultaneously achieved by previous workflows. We demonstrate the advantages and limitations of the workflow by translating the yeast consensus metabolic network into a kinetic model. Despite crudely selected data, the model shows realistic control behaviour, a stable dynamic, and realistic response to perturbations in extracellular glucose concentrations. The paper concludes by outlining how new data can continuously be fed into the workflow and how iterative model building can assist in directing experiments.
[corrections made to the model compared to the paper, optional] (part 11 of 16)